Organism: Homo sapiens
Source: HGNC, functional category of intercellular communication
Parent category: cell surface ligand

Members (14):
BTN1A1, BTN2A1, BTN2A2, BTN2A3P, BTN3A1, BTN3A2, BTN3A3, BTNL10P, BTNL2, BTNL3, BTNL8, BTNL9, ERMAP, MOG

Category: butyrophilin